Reduced tidal volume
Key event 1677, AOP-Wiki

Level of organisation: Organ
Upstream events: Alveolar collapse; Loss of alveolar capillary membrane integrity
Downstream events: Decrease, Lung function

Part of:
- Lung surfactant function inhibition leading to decreased lung function (AOP 302, as key event)